 serine / alanine / glycine / cycloserine:H+symporter (Cationic amino acid transporter 3, mitochondrial, CAT3, UniProt Q8GYB4)

Organism: Arabidopsis thaliana

Function
Permease involved in the transport of the cationic neutral or acidic amino acids.

Transport
D-Serine: Periplasmic Space => Cytosol; Hydrogen Ion: Periplasmic Space => Cytosol